L-rhamnose 1-dehydrogenase (NADP(+))
Rhea reaction RHEA:42668

Enzyme classification: EC 1.1.1.377, L-rhamnose 1-dehydrogenase (NADP(+)); EC 1.1.1.378, L-rhamnose 1-dehydrogenase [NAD(P)(+)]
Equation: L-rhamnofuranose + NADP(+) = L-rhamnono-1,4-lactone + NADPH + H(+)
Left side:
- L-rhamnofuranose: CHEBI:16935; formula C6H12O5, charge 0; SMILES C[C@H](O)[C@@H]1OC(O)[C@H](O)[C@@H]1O
- NADP(+) [NADP(3−)]: CHEBI:58349; formula C21H25N7O17P3, charge -3; SMILES NC(=O)c1ccc[n+]([C@@H]2O[C@H](COP(=O)([O-])OP(=O)([O-])OC[C@H]3O[C@@H](n4cnc5c(N)ncnc54)[C@H](OP(=O)([O-])[O-])[C@@H]3O)[C@@H](O)[C@H]2O)c1
Right side:
- L-rhamnono-1,4-lactone: CHEBI:17937; formula C6H10O5, charge 0; SMILES C[C@H](O)[C@@H]1OC(=O)[C@H](O)[C@@H]1O
- NADPH [NADPH(4−)]: CHEBI:57783; formula C21H26N7O17P3, charge -4; SMILES NC(=O)C1=CN([C@@H]2O[C@H](COP(=O)([O-])OP(=O)([O-])OC[C@H]3O[C@@H](n4cnc5c(N)ncnc54)[C@H](OP(=O)([O-])[O-])[C@@H]3O)[C@@H](O)[C@H]2O)C=CC1
- H(+) [hydron]: CHEBI:15378; formula H, charge 1; SMILES [H+]
Reaction SMILES (left to right): [H][C@@]1([C@H](C)O)OC(O)[C@H](O)[C@@H]1O.NC(=O)C1=CC=C[N+]([C@@H]2O[C@H](COP(=O)([O-])OP(=O)([O-])OC[C@H]3O[C@@H](N4C=NC5=C4N=CN=C5N)[C@H](OP(=O)([O-])[O-])[C@@H]3O)[C@@H](O)[C@H]2O)=C1>>[H][C@@]1([C@H](C)O)OC(=O)[C@H](O)[C@@H]1O.NC(=O)C1=CN([C@@H]2O[C@H](COP(=O)([O-])OP(=O)([O-])OC[C@H]3O[C@@H](N4C=NC5=C4N=CN=C5N)[C@H](OP(=O)([O-])[O-])[C@@H]3O)[C@@H](O)[C@H]2O)C=CC1.[H+]
Status: approved, chemically balanced.
Cross-references: MetaCyc RXN-12158; KEGG R10788; MetaCyc RXN-15753

Enzymes curated in Swiss-Prot (3 proteins, 3 organisms):
- Azotobacter vinelandii (strain DJ / ATCC BAA-1303): LRA1, L-rhamnose 1-dehydrogenase (NAD(P)(+)) (C1DMX5; physiological direction left-to-right; experimental; PMID:18505728, PMID:33482017)
- Sphingomonas sp. (strain SKA58): LRA1, L-rhamnose 1-dehydrogenase (NAD(P)(+)) (Q1NEJ0; physiological direction left-to-right; experimental; PMID:19187228)
- Thermoplasma acidophilum (strain ATCC 25905 / DSM 1728 / JCM 9062 / NBRC 15155 / AMRC-C165): rhaD, L-rhamnose 1-dehydrogenase (NADP(+)) (Q9HK58; experimental; PMID:22481639)

Literature: PMID:22481639, PMID:19187228, PMID:18505728
